Glycolate (cpd00139) in ModelSEED biochemistry

formula C2H3O3, charge -1, mass 75.0; SMILES O=C([O-])CO; InChIKey AEMRFAOFKBGASW-UHFFFAOYSA-M

Synonyms: Glycolic acid; Hydroxyacetic acid; glycolic acid; glycollate; hydroxyacetate; hydroxyacetic acid

KEGG C00160; MetaCyc GLYCOLLATE; ChEBI 29805; BiGG glyclt

Formed in:
- NADPH + Glyoxalate + H+ => NADP + Glycolate (rxn00324, EC 1.1.1.26, 1.1.1.79)
- NADH + Glyoxalate + H+ => NAD + Glycolate (rxn00512, EC 1.1.1.26, 1.1.1.29)
- H2O + NAD + Glycolaldehyde => NADH + 2 H+ + Glycolate (rxn00979, EC 1.2.1.21)
- H2O + 2-Phosphoglycolate => Phosphate + Glycolate (rxn00980, EC 3.1.3.18)
- Carboxymethyloxysuccinate => Fumarate + Glycolate (rxn00981, EC 4.2.99.12)
- H2O + Chloroacetic acid <=> H+ + Cl- + Glycolate (rxn03599, EC 3.8.1.2, 3.8.1.3)
- H+ [outside] + Glycolate [outside] <=> H+ [inside] + Glycolate [inside] (rxn05470)
- H2O + (4S)-5-Hydroxy-2,4-dioxopentanoate => Pyruvate + H+ + Glycolate (rxn05974, EC 3.7.1.-)
- H2O + Haloacetate <=> 2 H+ + Glycolate + Halide (rxn06154, EC 3.8.1.3)
- Glycolate [outside] + Na+ [outside] <=> Glycolate [inside] + Na+ [inside] (rxn08652)
- Glycolate [inside] <=> Glycolate [outside] (rxn08653)
- Glyoxalate + Menaquinol 8 => Glycolate + Menaquinone 8 (rxn08656)
- Glyoxalate + FADH2 => FAD + Glycolate (rxn11933, EC 1.1.99.14)
- H+ [outside] + Glycolate [third compartment] <=> H+ [inside] + Glycolate [inside] (rxn12367)
- H2O + Haloacetate <=> Glycolate + HX (rxn14067)
- H2O + Haloacetates <=> Glycolate + Halides (rxn19881, EC 3.8.1.3)
- NAD + Glycolaldehyde => NADH + Glycolate (rxn30685)
- Glycolaldehyde + Acceptor <=> H+ + Glycolate + Donor-H2 (rxn41185, EC 1.2.99.-)
- Glyoxalate + 2 H+ + 2 e- <=> Glycolate (rxn43441)
- H2O + Haloacetates <=> 2 H+ + Glycolate + Halide (rxn45767)
- H2O + Glyoxal => H+ + Glycolate (rxn48368)
- H2O + Haloacetate <=> 2 H+ + Glycolate + Sulfur-Acceptors (rxn48660)
- H2O + 3-oxoisoapionate 4-phosphate => H+ + Glycolate + 3-Phosphoglycerate (rxn54214)
- H2O + N(omega)-(1-hydroxy-2-oxoethyl)-L-arginyl-[protein] <=> H+ + Glycolate + L-Arginyl-protein (rxn54239)
- H2O + N(6)-(1-hydroxy-2-oxoethyl)-L-lysyl-[protein] <=> H+ + Glycolate + L-lysyl-[protein] (rxn54240)
- H2O + S-(1-hydroxy-2-oxoethyl)-L-cysteinyl-[protein] <=> H+ + Glycolate + L-cysteinyl-[protein] (rxn54241)
- H2O + N(2)-(1-hydroxy-2-oxoethyl)-dGTP => H+ + Glycolate + dGTP (rxn54254)
- H2O + N(2)-(1-hydroxy-2-oxoethyl)-GTP => GTP + H+ + Glycolate (rxn54255)
- H2O + N(2)-(1-hydroxy-2-oxoethyl)-GDP => GDP + H+ + Glycolate (rxn54258)
- H2O + an N(2)-(1-hydroxy-2-oxoethyl)-guanosine in RNA <=> H+ + Glycolate + a guanosine in RNA (rxn54265)
- H2O + an N(2)-(1-hydroxy-2-oxoethyl)-2'-deoxyguanosine in DNA <=> H+ + Glycolate + a 2'-deoxyguanosine in DNA (rxn54266)
- H2O + N(2)-(1-hydroxy-2-oxoethyl)-GMP => H+ + GMP + Glycolate (rxn54268)
- O2 + Donor-H2 + 2-(dihydroxyarsanyl)acetate <=> Glycolate + Arsenite + Acceptor (rxn59023)
- Glyoxalate [inside] + 2 H+ [inside] + 2 e- [outside] <=> Glycolate [inside] (rxn59172)
- O2 + H+ + 4-Hydroxypheoxyacetate + NADH-P-OR-NOP <=> H2O + Glycolate + Chinone + NAD-P-OR-NOP (rxn60498)
Consumed in:
- O2 + Glycolate => H2O2 + Glyoxalate (rxn00333, EC 1.1.3.15)
- H+ + Glycolate + F- <=> H2O + HFA (rxn02050, EC 3.8.1.3)
- Glycolate + A <=> Glyoxalate + AH2 (rxn05851, EC 1.1.99.14)
- Glycolate + Ubiquinone-8 => Glyoxalate + Ubiquinol-8 (rxn08655)
- Glycolate + 2-Demethylmenaquinone 8 <=> Glyoxalate + 2-Demethylmenaquinol 8 (rxn08657)
- Pyruvate + H+ + Glycolate <=> H2O + 5-Hydroxy-2,4-dioxopentanoate (rxn11554)
- Glycolate + Acceptor <=> Glyoxalate + Donor-H2 (rxn19863, EC 1.1.99.14)
- H+ + 6 Glycolate => 4 H2O + 2 CO2 + Acetate + 2 Succinate (rxn23730)
- Glycolate + G7546-MONOMER <=> MONOMER0-562 (rxn28798)
- 0.5 O2 + Glycolate => H2O + Glyoxalate (rxn33878, EC 1.1.3.15)
- Glycolate + Oxidizedferredoxin <=> Glyoxalate + 2 H+ + Reducedferredoxin (rxn35210)
- Glycolate + ETR-Quinones <=> Glyoxalate + ETR-Quinols (rxn40571, EC 1.1.99.14)
- Glycolate + Sulfur-Acceptors <=> Glyoxalate + 2 H+ + Donor-H2 (rxn49401)
- Glycolate + 2 Cytochromes-C-Oxidized <=> Glyoxalate + 2 H+ + 2 Cytochromes-C-Reduced (rxn57916)
- Glycolate [inside] + ETR-Quinones [outside] <=> Glyoxalate [inside] + ETR-Quinols [outside] (rxn58753)
- Glycolate + NAD-P-OR-NOP <=> Glyoxalate + H+ + NADH-P-OR-NOP (rxn60316)